delta1-Piperideine-2-carboxylate (cpd00922) in ModelSEED biochemistry

formula C6H8NO2, charge -1, mass 126.0; SMILES O=C([O-])C1=NCCCC1; InChIKey GEJXSVNGWOSZPC-UHFFFAOYSA-M

Synonyms: 1,2-Didehydropiperidine-2-carboxylate; 1,2-didehydropiperidine-2-carboxylate; 1-piperideine-2-carboxylate; 3,4,5,6-tetrahydropyridinium-2-carboxylate; Delta(1)-piperideine-2-carboxylate

KEGG C04092; MetaCyc DELTA1-PIPERIDEINE-2-CARBOXYLATE; ChEBI 77631; BiGG 1pipdn2c

Formed in:
- NAD + L-Lysine <=> NADH + NH3 + 2 H+ + delta1-Piperideine-2-carboxylate (rxn00308, EC 1.4.1.15)
- NAD + L-Pipecolate <=> NADH + 2 H+ + delta1-Piperideine-2-carboxylate (rxn01578, EC 1.5.1.1, 1.5.1.21)
- NADP + L-Pipecolate <=> NADPH + 2 H+ + delta1-Piperideine-2-carboxylate (rxn01579, EC 1.5.1.1, 1.5.1.21)
- 2-Oxo-6-aminocaproate => H2O + H+ + delta1-Piperideine-2-carboxylate (rxn02916)
- D-Lysine => delta1-Piperideine-2-carboxylate (rxn24658)
- L-Pipecolate + NAD-P-OR-NOP <=> 2 H+ + delta1-Piperideine-2-carboxylate + NADH-P-OR-NOP (rxn44946)
Consumed in:
- H+ + delta1-Piperideine-2-carboxylate => 1,4,5,6-tetrahydropyridine-2-carboxylate (rxn57986)